MNXR101567: Inositol-1,4-bisphosphate 4-phosphatase

Reaction: 1D-myo-inositol 1,4-bisphosphate (MNXM1103941) + H2O (WATER) = 1D-myo-inositol 1-phosphate (MNXM1364687) + phosphate (MNXM9)
Mass and charge balanced.

The same reaction in each source database:
- BiGG MI14P4P (Inositol-1,4-bisphosphate 4-phosphatase): 1D-myo-Inositol 1-phosphate + Phosphate = H2O H2O + 1D-myo-Inositol 1,4-bisphosphate
- VMH MI14P4P: Water + (1R,2R,3R,4R,5R,6S)-2,3,5,6-tetrahydroxy-4-(phosphonatooxy)cyclohexyl phosphate => hydrogenphosphate + 1D-myo-inositol 1-phosphate(2-)
